A biosynthetic gene cluster
Organism: Salinispora arenicola CNT005 (NCBI taxon 1137255)
Biosynthetic class: NRPS, Type I (thioesterases rtmP, B110_RS27195; release by macrolactonization)
Locus: NZ_KI911494.1, positions 180856-218636
Annotation: completeness complete, quality questionable.

Genes, in cluster order
- B110_RS0125630 (WP_028678139.1; 240 aa, - strand): histidine phosphatase family protein. predicted role: biosynthetic, additional; EC 3.1.3.-
- B110_RS27155 (WP_051419349.1; 144 aa, - strand): hypothetical protein
- B110_RS28510 (WP_080679158.1; 245 aa, + strand): SCP1.201-like deaminase
- B110_RS27160 (68 aa, + strand): hypothetical protein. Derived by automated computational analysis using gene prediction method: Protein Homology.
- B110_RS0125650 (WP_028678141.1; 143 aa, + strand): Imm1 family immunity protein
- B110_RS27165 (179 aa, + strand): hypothetical protein. Derived by automated computational analysis using gene prediction method: Protein Homology.
- B110_RS28515 (358 aa, + strand): hypothetical protein
- B110_RS28520 (201 aa, - strand): hypothetical protein
- B110_RS27170 (WP_051419342.1; 263 aa, - strand): PIG-L family deacetylase. predicted role: biosynthetic, additional; domains PIG-L; EC 3.5.1.-
- B110_RS0125665 (WP_051419343.1; 154 aa, - strand): VOC family protein
- B110_RS27175 (WP_080679149.1; 261 aa, - strand): TioE family transcriptional regulator. predicted role: regulatory
- B110_RS0125675 (WP_028678143.1; 327 aa, + strand): daunorubicin resistance protein DrrA family ABC transporter ATP-binding protein. predicted role: transport
- B110_RS0125680 (WP_051419344.1; 273 aa, + strand): ABC transporter permease. predicted role: transport
- B110_RS27180 (WP_155254690.1; 459 aa, + strand): DoxX family protein
- B110_RS0125690 (WP_028678145.1; 322 aa, + strand): FAD-dependent oxidoreductase. predicted role: biosynthetic, additional; domains Pyr_redox_2, DAO
- B110_RS0125695 (WP_080679159.1; 259 aa, - strand): transposase family protein
- B110_RS27185 (43 aa, - strand): IS1634 family transposase
- rtmR (B110_RS27190, WP_051419346.1; 135 aa, - strand): Signal transduction response regulator, C-terminal
- rtmQ (B110_RS0125710, WP_028678147.1; 70 aa, - strand): MbtH-like protein. role: scaffold biosynthesis
- rtmP (B110_RS0125715, WP_028678148.1; 3126 aa, - strand): non-ribosomal peptide synthetase. role: scaffold biosynthesis; domain order Condensation_LCL - AMP-binding - nMT - PCP - Condensation_LCL - AMP-binding - nMT - PCP - Thioesterase
- B110_RS0125720 (WP_080679150.1; 2577 aa, - strand): non-ribosomal peptide synthetase. predicted role: biosynthetic; domain order Condensation_Starter - AMP-binding - PCP - Epimerization - Cglyc - AMP-binding - PCP
- rtmN (B110_RS0125725, WP_028678150.1; 791 aa, + strand): Excinuclease ATPase subunit. predicted role: transport
- B110_RS27195 (WP_080679151.1; 244 aa, - strand): alpha/beta fold hydrolase. predicted role: biosynthetic, additional; domain order Thioesterase

Assembly line
Module 1 on B110_RS0125720 (NRPS type1): condensation (Starter) - adenylation selecting threonine [Structure-based inference] - epimerase
Module 2 on B110_RS0125720 (NRPS type1): condensation - adenylation selecting alanine [Structure-based inference]
Module 3 on rtmP (NRPS type1): condensation (LCL) - adenylation selecting cysteine [Structure-based inference] - methyltransferase
Module 4 on rtmP (NRPS type1): condensation (LCL) - adenylation selecting Norcoronamic acid [Structure-based inference] - methyltransferase

References: PMID 25865308

This cluster makes retimycin A (MIBiG BGC0001228).

Compounds
- retimycin A: C55H66N10O15S2, 1170.4151 Da; SMILES O=C(NC1C(NC(C)C(N(C)C2C(N(C)C3(C(C)C3)C(OC(C)C(NC(C4=NC5=CC=CC=C5C=C4O)=O)C(NC(C)C(N(C)C(C(S(C)=O)SC2)C(N(C)C6(C(C)C6)C(OC1C)=O)=O)=O)=O)=O)=O)=O)=O)C7=NC8=CC=CC=C8C=C7O; bioactivity: cytotoxic; structure evidence: NMR; Mass spectrometry